Relations of Homo sapiens SNX17 in Comparative Toxicogenomics Database, through Pathway Commons

SNX17 is affected by 2,2',4,4'-Tetrabromodiphenyl ether [PMID 31675489, 37385330]; 2,4,6-tribromophenol [PMID 31675489]; 2,4-dibromophenyl 2,4,6-tribromophenyl ether [PMID 31675489]; 3,3',5,5'-tetrabromobisphenol A [PMID 31675489]; FR900359 [PMID 37730182]; Selenium [PMID 19244175]; Vitamin E [PMID 19244175]; acrylamide [PMID 32763439]; aflatoxin B1 [PMID 27153756, 28458013]; aristolochic acid A [PMID 33212167]; bisphenol A [PMID 31675489]; caffeine [PMID 35688186]; copper(II) sulfate [PMID 19549813]; coumarin [PMID 35688186]; cyclosporin A [PMID 25562108]; decabromodiphenyl ether [PMID 31675489]; ivermectin [PMID 32959892]; lead(0) [PMID 28903495]; sodium arsenite [PMID 30528433]; trichostatin A [PMID 28542535]; valproic acid [PMID 29154799].